Organism: multiple species (generic pathway)

Steps (the source gives no order; links and order are inferred where one step's product is used by another):

(1) Heterodimer association
Robo [plasma membrane] + Slit + SrGAP [plasma membrane] → Complex (Slit/Robo/ SrGAP) {active} [plasma membrane]
Where:
  Robo: family of Homo sapiens ROBO1; Bos taurus ROBO1; Caenorhabditis briggsae A0AAE9FDX9; Caenorhabditis elegans sax-3; Danio rerio robo3, robo2, robo1; Drosophila melanogaster robo3; Gallus gallus ROBO1; Macaca mulatta ROBO1; Monodelphis domestica ROBO1; Mus musculus Robo1; Ornithorhynchus anatinus ROBO1; Pan troglodytes ROBO1
  Slit: family of Homo sapiens SLIT1, SLIT2, SLIT3; Bos taurus SLIT1, SLIT2; Canis lupus familiaris SLIT3, SLIT1; Danio rerio slit3, slit2; Macaca mulatta SLIT1, SLIT2; Monodelphis domestica SLIT3; Mus musculus Slit3, Slit2, Slit1; Ornithorhynchus anatinus SLIT2; Pan troglodytes SLIT2, SLIT3; Rattus norvegicus Slit2, Slit3, Slit1
  SrGAP: any of SRGAP1
  Complex (Slit/Robo/ SrGAP) {active} = complex of Robo, Slit, SrGAP
Next: step 3, step 2, step 7, step 8, step 9

(2) Heterodimer association
DCC + Complex (Slit/Robo/ SrGAP) {active} → Complex (Slit/Robo/ DCC) + SrGAP
Location: plasma membrane
Where:
  DCC: family of Homo sapiens DCC; Canis lupus familiaris DCC; Macaca mulatta DCC; Monodelphis domestica F7F4D5; Mus musculus Dcc; Pan troglodytes DCC; Rattus norvegicus Dcc
  Complex (Slit/Robo/ DCC) = complex of DCC, Slit, Robo
Next: step 1, step 6

(3) State transition
Abl → Abl {active}
Location: plasma membrane
Catalyst: Complex (Slit/Robo/ SrGAP) {active}
Where:
  Abl: family of Homo sapiens ABL1; Bos taurus ABL1; Mus musculus Abl1; Pan troglodytes ABL1; Rattus norvegicus Abl1
Next: step 4

(4) State transition
Mena → Mena
Location: plasma membrane
Catalyst: Abl {active}
Where:
  Mena: family of Gallus gallus ENAH; Mus musculus Enah; Rattus norvegicus Enah
Next: step 5, Cytoskeletal dynamics

(5) State transition
Mena → Mena
Location: plasma membrane
Catalyst: Ptp10D
Where:
  Ptp10D: family of Drosophila melanogaster Ptp10D
Next: step 4

(6) State transition
Complex (Netrin/DCC) → Complex (Netrin/DCC) {active}
Location: plasma membrane
Inhibited by: Complex (Slit/Robo/ DCC)
Where:
  Complex (Netrin/DCC) = complex of DCC, Netrin
  Netrin: family of Homo sapiens NTN4, NTN3, NTNG1, NTNG2, NTN1; Bos taurus NTNG1, NTN4, NTN3, NTN1; Canis lupus familiaris NTN3; Ciona intestinalis net1a; Danio rerio ntn1a; Drosophila melanogaster NetB, NetA; Macaca mulatta NTNG1, NTN4; Mus musculus Ntng1, Ntn1, Ntn4, Ntn3; Pan troglodytes NTNG1, NTN4, NTN1, NTN3, NTNG2; Rattus norvegicus Ntn3, Ntn1
  Complex (Netrin/DCC) {active} = complex of DCC, Netrin
Next: Cytoskeletal dynamics

(7) State transition
Rac → Rac {active}
Location: plasma membrane
Catalyst: Complex (Slit/Robo/ SrGAP) {active}
Where:
  Rac: family of Homo sapiens RAC1, RAC2; Bos taurus RAC2; Branchiostoma floridae LOC118428683; Caenorhabditis elegans rac-2; Danio rerio rac1a, rac1b, rac3a, rac3b; Dictyostelium discoideum racB, rac1B, racE, racA; Dictyostelium purpureum racE, rac1A; Drosophila melanogaster Rac1, Rac2; Entamoeba histolytica HM-1:IMSS EHI_197840, RACC, RACA; Gallus gallus RAC1; Macaca mulatta A0A5F8A3D7; Monodelphis domestica RAC3; Mus musculus Rac1, Rac2; Oryza sativa Japonica Group RAC5, RAC6; Physcomitrium patens LOC112289166; Rattus norvegicus Rac1, Rac2; Xenopus tropicalis rac1
Next: Cytoskeletal dynamics

(8) State transition
Rho {active} → Rho
Location: plasma membrane
Activated by: Complex (Slit/Robo/ SrGAP) {active}
Where:
  Rho: family of Homo sapiens RHOC; Aspergillus nidulans FGSC A4 rhoA; Bos taurus RHOJ, RHOC; Caenorhabditis briggsae A0AAE9AC49; Caenorhabditis elegans rho-1; Candida albicans SC5314 RHO1; Canis lupus familiaris RHOJ; Drosophila melanogaster Rho1; Eremothecium gossypii ATCC 10895 RHO1; Gallus gallus cRhoB; Mus musculus Rhoj, Rhoc; Nematostella vectensis NEMVEDRAFT_v1g243859; Ornithorhynchus anatinus RHOB; Pan troglodytes RHOC; Saccharomyces cerevisiae S288C RHO1; Schizosaccharomyces pombe 972h- rho1, rho4, rho5; Sclerotinia sclerotiorum 1980 UF-70 SS1G_03867; Trichoplax adhaerens TRIADDRAFT_20369

(9) State transition
Cdc42 {active} → Cdc42
Location: plasma membrane
Activated by: Complex (Slit/Robo/ SrGAP) {active}
Where:
  Cdc42: family of Homo sapiens CDC42; Anopheles gambiae Cdc42; Branchiostoma floridae LOC118430530; Candida albicans SC5314 CDC42; Canis lupus familiaris CDC42; Danio rerio cdc42; Drosophila melanogaster Cdc42; Eremothecium gossypii ATCC 10895 CDC42; Gallus gallus CDC42; Ixodes scapularis LOC120837088; Macaca mulatta CDC42; Monodelphis domestica CDC42; Mus musculus Cdc42; Rattus norvegicus Cdc42; Schizosaccharomyces pombe 972h- cdc42; Xenopus tropicalis cdc42

(10) Heterodimer association
Robo + Comm → Complex (Robo/Comm)
Location: plasma membrane
Where:
  Complex (Robo/Comm) = complex of Comm, Robo
Next: step 11

(11) Transport
Complex (Robo/Comm) [plasma membrane] → Complex (Robo/Comm) [endosome]
Next: step 12

(12) State transition
Complex (Robo/Comm) → (degraded)
Location: endosome

(13) Heterodimer association
Sdf1 + Cxcr4 [plasma membrane] → Complex (Sdf1/Cxcr4) {active} [plasma membrane]
Where:
  Sdf1: family of Homo sapiens CXCL12; Mus musculus Cxcl12
  Cxcr4: family of Homo sapiens CXCR4; Bos taurus CXCR4; Canis lupus familiaris CXCR4; Danio rerio cxcr4a, cxcr4b; Gallus gallus CXCR4; Macaca mulatta CXCR4; Mus musculus Cxcr4; Pan troglodytes CXCR4; Rattus norvegicus Cxcr4; Xenopus tropicalis cxcr4
  Complex (Sdf1/Cxcr4) {active} = complex of Sdf1, Cxcr4
Next: Cytoskeletal dynamics

(14) Heterodimer association
Slit + DCC [plasma membrane] → Complex (Slit/DCC) {active} [plasma membrane]
Where:
  Complex (Slit/DCC) {active} = complex of Slit, DCC
Next: Cytoskeletal dynamics

(15) Known transition omitted
Participants: Axonal plasticity, Cytoskeletal dynamics

Members (18): ABL1, CDC42, CXCL12, CXCR4, DCC, NTN1, NTN3, NTN4, NTNG1, NTNG2, RAC1, RAC2, RHOC, ROBO1, SLIT1, SLIT2, SLIT3, SRGAP1

These steps make up the pathway: Axon guidance mediated by Slit/Robo
PANTHER Pathway P00008

Outcomes:
- Cytoskeletal dynamics: activated by: Cdc42 {active}
- Cytoskeletal dynamics: activated by: Complex (Slit/DCC) {active}
- Cytoskeletal dynamics: activated by: Rho {active}
- Cytoskeletal dynamics: activated by: Complex (Sdf1/Cxcr4) {active}
- Cytoskeletal dynamics: activated by: Mena
- Cytoskeletal dynamics: activated by: Complex (Netrin/DCC) {active}
- Cytoskeletal dynamics: activated by: Rac {active}

This pathway illustrates the intracellular signaling during neuronal axon growth guided by Slit through the Roundabout (Robo) transmembrane receptor.
Medline=12677003
Medline=14682358
PMID: 12677003
PMID: 14682358